col17a1a (ZFIN:ZDB-GENE-090313-107)
GO-CAM causal activity model. Organism: Danio rerio.

Annotated activities:
- col17a1a acts causally upstream of or within epidermis development [PMID 20670682]